Regulog: PdxR2 - Micrococcineae
Species: Micrococcineae
Database: RegPrecise 3
Biological process: Pyridoxine biosynthesis
Effector: Pyridoxal-5-phosphate
Regulator family: GntR/MocR
Regulator type: Transcription factor
Genomes: Leifsonia xyli subsp. xyli str. CTCB07 (4 genes); Brachybacterium faecium DSM 4810 (2 genes)
Most common sites: TTTGGCCTATGCCAAA, TTTGGCATAGGCCAAA, TTTGGCACAGATCAAT, ATTGATCTGTGCCAAA

Regulated gene orthologs, most conserved first:
- pdxR2 (Predicted transcriptional regulator of pyridoxine metabolism, GntR/MocR family): 2 of 2 genomes (Lxx10730, Bfae_00360)
- pdxS (Pyridoxine biosynthesis glutamine amidotransferase, synthase subunit (EC 2.4.2.-)): 2 of 2 genomes (Lxx10720, Bfae_00350)
- pdxK (Pyridoxal kinase (EC 2.7.1.35)): 1 of 2 genomes (Lxx10710)
- pdxT (Pyridoxine biosynthesis glutamine amidotransferase, glutaminase subunit (EC 2.4.2.-)): 1 of 2 genomes (Lxx10740)
